Variotin
KEGG compound C12905
Also called: Pecilocin

Properties:
  Formula: C17H25NO3
  Exact mass: 291.1834
  Mol weight: 291.38

Comment:
  Same as: D01458

Cross-references:
  CAS: 19504-77-9
  PubChem: 583294
  KNApSAcK: C00018679
  NIKKAJI: J10.972J
